Pathway figure: AR antagonist induces cellular senescence in PCa through the Src/Akt pathway
Paper: Mechanisms of Androgen Receptor Agonist- and Antagonist-Mediated Cellular Senescence in Prostate Cancer. Miriam Kokal, et al. Cancers (Basel). 2020 Jul;12(7):1833. PMC7408918, F2
Candidate Homo sapiens genes, from OCR of the figure and alias matching: SRC, RAF1, AR

Caption: AR antagonist induces cellular senescence in PCa through the Src/Akt pathway. Binding of AR antagonist to AR leads to conformational change of AR. AR antagonists compete with androgens for binding to AR. (1) Moreover, some AR antagonists reduce AR nuclear translocation, chromatin association and DNA binding. (2) As a result, the majority of AR resides in the cytoplasm and may interact with cytoplasmic factors to mediate cellular senescence. Co-treatment of the AR antagonist atraric acid with the inhibitors of Src (PP2) or Akt (Akti) reduce cell senescence suggesting that Src/Akt pathway is involved in AR antagonist-induced cellular senescence in PCa cells.
